NDUFA3 (Homo sapiens): relations recorded in Comparative Toxicogenomics Database
Pathway Commons computed the links between genes from records about chemicals. Many just mean that two genes share a chemical or a treatment in the cited papers.

NDUFA3 has its expression controlled by INS [PMID 28628672].
NDUFA3 has its state changed by AQP7 [PMID 11972053, 32406909]; AQP9 [PMID 11972053, 19341753, 32406909]; AS3MT [PMID 28537708, 32406909]; CTSL [PMID 23968587, 32406909]; GSTO1 [PMID 16930657, 32406909]; PNP [PMID 12928150, 19248796, 32406909]; SLCO1B1 [PMID 16479312, 32406909].
NDUFA3 is affected by 17beta-estradiol [PMID 23019147]; 17beta-hydroxy-17-methylestra-4,9,11-trien-3-one [PMID 17010196]; 3-isobutyl-1-methyl-7H-xanthine [PMID 28628672]; 4,4'-sulfonyldiphenol [PMID 34186270]; Vitamin E [PMID 19244175]; all-trans-retinoic acid [PMID 21934132]; aristolochic acid A [PMID 33212167]; arsenite(3-) [PMID 32406909]; bis(2-ethylhexyl) phthalate [PMID 28412506]; bisphenol A [PMID 31601247]; bisphenol F [PMID 28628672]; butan-1-ol [PMID 29432896]; chloropicrin [PMID 26352163]; cobalt dichloride [PMID 19376846]; cyclosporin A [PMID 20106945, 25562108]; dexamethasone [PMID 28628672]; disodium selenite [PMID 18175754]; diuron [PMID 35967413]; doxorubicin [PMID 26873546, 29803840]; ethylparaben [PMID 37690743]; gallic acid [PMID 34408198]; hydralazine [PMID 17183730]; indometacin [PMID 28628672]; isotretinoin [PMID 20436886]; lipopolysaccharide [PMID 15919760, 31059760].
NDUFA3 is affected by methyl methanesulfonate [PMID 23649840]; methylmercury chloride [PMID 34089799]; ochratoxin A [PMID 17316727]; paracetamol [PMID 31059760]; quercetin [PMID 21632981]; rotenone [PMID 17702527, 18191903, 28374803]; sodium arsenite [PMID 29361514, 30130555, 34032870]; sunitinib [PMID 31533062]; temozolomide [PMID 31758290]; thapsigargin [PMID 22378314]; tunicamycin [PMID 22378314]; valproic acid [PMID 17183730, 23179753, 29154799].
NDUFA3 is in a complex with G3BP1.